A KEGG ortholog group

Reactions catalysed:
- Phosphatidylglycerol + H2O <=> 1,2-Diacyl-sn-glycerol + sn-Glycerol 3-phosphate (R02027)

Pathways:
- Glycerophospholipid metabolism (map00564)

The ortholog described above: phosphatidylglycerol phospholipase C
KEGG ortholog K18694
Symbol: PGC1
EC: 3.1.4.-

Genes in model organisms:
- Saccharomyces cerevisiae (budding yeast): PGC1
- Schizosaccharomyces pombe (fission yeast): pgc1

Cross-references:
- COG: COG0584

References:
- Simockova M et al. Yeast Pgc1p (YPL206c) controls the amount of phosphatidylglycerol via a phospholipase C-type degradation mechanism. J Biol Chem 283:17107-15 (2008) PMID:18434318
